L-methionine biosynthesis via de novo pathway in Escherichia coli (strain K12 / DH10B)

Class: Amino-acid biosynthesis

Sub-pathway: L-methionine from L-homocysteine (MetE route)
Step 1 of 1: 5-methyltetrahydropteroyltriglutamate--homocysteine methyltransferase, gene metE (ECDH10B_4020), UniProt B1XAJ3, EC 2.1.1.14
  5-methyltetrahydropteroyltri-L-glutamate + L-homocysteine = tetrahydropteroyltri-L-glutamate + L-methionine [RHEA:21196]
  Cofactors: Zn(2+)
  Evidence for the pathway: by sequence model

Sub-pathway: O-succinyl-L-homoserine from L-homoserine
Step 1 of 1: Homoserine O-succinyltransferase, gene metAS (ECDH10B_4202), UniProt B1XC12, EC 2.3.1.46
  L-homoserine + succinyl-CoA = O-succinyl-L-homoserine + CoA [RHEA:22008]
  Location: Cytoplasm
  Function: Transfers a succinyl group from succinyl-CoA to L-homoserine, forming succinyl-L-homoserine.
  Evidence for the pathway: by sequence model
